# AGL15 regulon

Organism: Arabidopsis thaliana
Source: AGRIS AtRegNet

Activated targets (5):
- AGL15 (AT5G13790), AGAMOUS-like 15: direct
- IAA30 (AT3G62100), indole-3-acetic acid inducible 30: direct, Zheng et al. 2009, PMID 19767455
- ABI3 (AT3G24650), AP2/B3-like transcriptional factor family protein: direct, Zheng et al. 2009, PMID 19767455
- FUS3 (AT3G26790), AP2/B3-like transcriptional factor family protein: direct, Zheng et al. 2009, PMID 19767455
- LEC2 (AT1G28300), AP2/B3-like transcriptional factor family protein: direct, Zheng et al. 2009, PMID 19767455

Repressed targets (6):
- GA2OX6 (AT1G02400), gibberellin 2-oxidase 6: direct, Wang et al. 2004, PMID 15084721
- LEA7 (AT1G52690), Late embryogenesis abundant protein (LEA) family protein: direct, Hill et al. 2008, PMID 17999645
- GRP2B (AT2G21060), glycine-rich protein 2B: direct, Nakaminami et al. 2009, PMID 19269998
- DTA2 (AT2G45830), downstream target of AGL15 2: direct, Wang et al. 2002
- AGL18 (AT3G57390), AGAMOUS-like 18: direct, Hill et al. 2008, PMID 17999645
- CBF2 (AT4G25470), C-repeat/DRE binding factor 2: direct, Hill et al. 2008, PMID 17999645

Targets with no stated sign (11):
- GA2OX2 (AT1G30040), gibberellin 2-oxidase: direct, Zheng et al. 2009, PMID 19767455
- GRP2 (AT4G38680), glycine rich protein 2: direct, Zheng et al. 2009, PMID 19767455
- GID1C (AT5G27320), alpha/beta-Hydrolases superfamily protein: direct, Zheng et al. 2009, PMID 19767455
- SVP (AT2G22540), K-box region and MADS-box transcription factor family protein: direct, Zheng et al. 2009, PMID 19767455
- FLC (AT5G10140), K-box region and MADS-box transcription factor family protein: direct, Zheng et al. 2009, PMID 19767455
- GAI (AT1G14920), GRAS family transcription factor family protein: direct, Zheng et al. 2009, PMID 19767455
- PIL5 (AT2G20180), phytochrome interacting factor 3-like 5: direct, Zheng et al. 2009, PMID 19767455
- ABF3 (AT4G34000), abscisic acid responsive elements-binding factor 3: direct, Zheng et al. 2009, PMID 19767455
- AT5G61590, Integrase-type DNA-binding superfamily protein: direct, Zheng et al. 2009, PMID 19767455
- RAV1 (AT1G13260), uncharacterized protein: direct, Zheng et al. 2009, PMID 19767455
- RAV2 (AT1G68840), uncharacterized protein: direct, Zheng et al. 2009, PMID 19767455

Regulator gene: AT5G13790, AGAMOUS-like 15
